# Peginesatide acetate (JAN/USAN)
KEGG drug D09947
Also called: Omontys (TN)

Properties:
- Formula: C231H350N62O58S6(C2H4O)a(C2H4O)b. (C2H4O)x
- Type: Modified peptide

Efficacy:
- Anti-anemic, Erythropoietin receptor agonist

Targets:
- EPOR

Pathways of the targets:
- Cytokine-cytokine receptor interaction (hsa04060)
- JAK-STAT signaling pathway (hsa04630)

Classification:
- Anatomical Therapeutic Chemical (ATC) classification > B BLOOD AND BLOOD FORMING ORGANS > B03 ANTIANEMIC PREPARATIONS > B03X OTHER ANTIANEMIC PREPARATIONS > B03XA Other antianemic preparations > B03XA04 Peginesatide
- Target-based classification of drugs > Signaling molecules and receptors > Cytokine receptors > CSF and other factor receptors > EPOR
- New drug approvals in the USA [br08319.html] > New molecular entities and new therapeutic biological products
- New drug approvals in the USA, Europe and Japan [br08328.html] > Approval dates by FDA, EMA and PMDA

Comment:
- a functional analog of erythropoietin
- Treatment of anemia associated with chronic kidney disease
- ATC code: B03XA04
- Chemical structure group: DG00178

Cross-references:
- CAS: 1185870-58-9
- PubChem: 124490629
- ChEBI: 66895
